# maspardin
KEGG ortholog K19367
Symbol: SPG21

Pathways:
- Endocytosis (map04144)

Diseases:
- Hereditary spastic paraplegia (H00266)

Genes in model organisms:
- Homo sapiens (human): SPG21
- Mus musculus (house mouse): Spg21
- Arabidopsis thaliana (thale cress): AT4G12230
- Rattus norvegicus (rat): Spg21
- Danio rerio (zebrafish): spg21
- Oryza sativa japonica (Japanese rice): 4348183

Cross-references:
- GO: 0042609

References:
- Zeitlmann L et al. Cloning of ACP33 as a novel intracellular ligand of CD4. J Biol Chem 276:9123-32 (2001) doi:10.1074/jbc.M009270200
